One subsystem of Imam2011_RhodobacterSphaeroides_MetabolicNetwork (BioModels MODEL1106220000), a genome-scale metabolic model of Cereibacter sphaeroides: 15 reactions and 16 genes.

- 1-(5-Phospho-D-ribosyl)-ATP + Diphosphate <-> ATP + 5-Phospho-alpha-D-ribose1-diphosphate in the cytosol. ATP phosphoribosyltransferase, encoded by RSP_3549.
- 1-(5-Phospho-D-ribosyl)-ATP + H2O -> Phosphoribosyl-AMP + Diphosphate + H in the cytosol. phosphoribosyl-ATP pyrophosphatase, encoded by RSP_2241.
- Phosphoribosyl-AMP + H2O <-> 5-(5-Phospho-D-ribosylaminoformimino)-1-(5-phosphoribosyl)- in the cytosol. phosphoribosyl-AMP cyclohydrolase, encoded by RSP_2627.
- 5-(5-Phospho-D-ribosylaminoformimino)-1-(5-phosphoribosyl)- <-> N-(5'-Phospho-D-1'-ribulosylformimino)-5-amino-1-(5''-phospho-D- in the cytosol. 1-(5-phosphoribosyl)-5-[(5-phosphoribosylamino)methylideneamino] imidazole-4-carboxamide isomerase, encoded by RSP_2243.
- N-(5'-Phospho-D-1'-ribulosylformimino)-5-amino-1-(5''-phospho-D- + L-Glutamine -> D-erythro-1-(Imidazol-4-yl)glycerol3-phosphate + 1-(5'-Phosphoribosyl)-5-amino-4-imidazolecarboxamide + L-Glutamate + H in the cytosol. imidazole glycerol phosphate synthase subunit HisH, encoded by RSP_2242 and RSP_2245.
- L-Histidinolphosphate + 2-Oxoglutarate <-> 3-(Imidazol-4-yl)-2-oxopropylphosphate + L-Glutamate in the cytosol. histidinol-phosphate aminotransferase, encoded by RSP_1984 or RSP_2284.
- D-erythro-1-(Imidazol-4-yl)glycerol3-phosphate -> 3-(Imidazol-4-yl)-2-oxopropylphosphate + H2O in the cytosol. imidazoleglycerol-phosphate dehydratase, encoded by RSP_2246.
- 4-Imidazolone-5-propanoate <-> Urocanate + H2O in the cytosol. urocanase, encoded by RSP_2936.
- 4-Imidazolone-5-propanoate + H2O -> N-Formimino-L-glutamate in the cytosol. imidazolonepropionase, encoded by RSP_2934.
- N-Formimino-L-glutamate + H2O <-> N-Formyl-L-glutamate + NH3 in the cytosol. N-formimino-L-glutamate deiminase, encoded by RSP_2933.
- 4-Imidazolone-5-propanoate + Oxygen + H2O -> Hydantoin-5-propionate + H2O2 in the cytosol. nitrilotriacetate monooxygenase component B, encoded by RSP_2607.
- Hydantoin-5-propionate + H2O -> N-Carbamyl-L-glutamate in the cytosol. RXN1089, spontaneous (no gene).
- L-Histidinolphosphate + H2O -> L-Histidinol + Orthophosphate in the cytosol. RXN1272, encoded by RSP_2246.
- L-Histidinol + 2 NAD + H2O <-> L-Histidine + 2 NADH + 3 H in the cytosol. histidinol dehydrogenase, encoded by RSP_0632 or RSP_2155.
- L-Histidine -> Urocanate + NH3 in the cytosol. histidine ammonia-lyase, encoded by RSP_2935.

Genes: RSP_3549, RSP_2241, RSP_2627, RSP_2243, RSP_2242, RSP_2245, RSP_2246, RSP_1984, RSP_2284, RSP_0632, RSP_2155, RSP_2935, RSP_2936, RSP_2934, RSP_2933, RSP_2607

Subsystem: Histidine metabolism